Organism: Mycobacterium tuberculosis (strain ATCC 25177 / H37Ra)

Member: Cobyric acid synthase, gene cobQ (MRA_0264), UniProt A5TYY1
  Function: Catalyzes amidations at positions B, D, E, and G on adenosylcobyrinic A,C-diamide. NH(2) groups are provided by glutamine, and one molecule of ATP is hydrogenolyzed for each amidation.
  Evidence for the pathway: by sequence model

Sub-pathway: adenosylcobalamin from cob(II)yrinate a,c-diamide
Step 7 of 7: Adenosylcobinamide-GDP ribazoletransferase, gene cobS (MRA_2224), UniProt A5U4N6, EC 2.7.8.26
  alpha-ribazole + adenosylcob(III)inamide-GDP = adenosylcob(III)alamin + GMP + H(+) [RHEA:16049]
  alpha-ribazole 5'-phosphate + adenosylcob(III)inamide-GDP = adenosylcob(III)alamin 5'-phosphate + GMP + H(+) [RHEA:23560]
  Cofactors: Mg(2+)
  Location: Cell membrane; Multi-pass membrane protein
  Evidence for the pathway: by sequence model

Pathway: adenosylcobalamin biosynthesis (cofactor biosynthesis) in Mycobacterium tuberculosis (strain ATCC 25177 / H37Ra).
